PANX1 mutation
KEGG variant 24145v1, Homo sapiens
Type: Loss of function
Gene: PANX1  pannexin-1

## Variations
mutations; OmimVar: 608420

## Networks
Efferocytosis (nt06535)

## Diseases
Oocyte/zygote/embryo maturation arrest (H01897)

## References
Shao Q et al. A Germline Variant in the PANX1 Gene Has Reduced Channel Function and Is Associated with Multisystem Dysfunction. J Biol Chem 291:12432-12443 (2016) doi:10.1074/jbc.M116.717934
Sang Q et al. A pannexin 1 channelopathy causes human oocyte death. Sci Transl Med 11:eaav8731 (2019) doi:10.1126/scitranslmed.aav8731
